SCAT1 (Homo sapiens): relations recorded in Comparative Toxicogenomics Database

SCAT1 is affected by aristolochic acid A [PMID 33212167]; benzo[a]pyrene [PMID 30157460]; perfluorooctanoic acid [PMID 36326898].